# Robustadial A
KEGG compound C09966

Properties:
- Formula: C23H30O5
- Exact mass: 386.2093
- Mol weight: 386.48

Cross-references:
- CAS: 88130-99-8
- PubChem: 12152
- ChEBI: 8880
- J-GLOBAL: J591.411F
